A lipid-related gene of Macaca mulatta (LIPID MAPS Proteome Database).

Similarity: Belongs to the 3-beta-HSD family.
KEGG pathways: Metabolic pathways; Steroid biosynthesis
GO function: 3-beta-hydroxy-delta5-steroid dehydrogenase activity (IEA)
GO process: cholesterol metabolic process (IEA); hair follicle development (IEA); labyrinthine layer blood vessel development (IEA); smoothened signaling pathway (IEA); steroid biosynthetic process (IEA)
GO component: endoplasmic reticulum (IEA); lipid particle (IEA)
Domains: 3-beta hydroxysteroid dehydrogenase/isomerase; NAD(P)-binding domain

Together, these records describe NSDHL, NAD(P) dependent steroid dehydrogenase-like (Macaca mulatta).